Text mining of the figure suggests these Homo sapiens genes: AIMP2, VEGFA, VEGFB, VEGFC, VEGFD, PGF, KDR, FLT1, FLT4, ZHX2, ARAF, BRAF, RAF1, PIK3CA, PIK3CB, PIK3CD, PIK3CG, PIK3R3, PIK3R4, PIK3R5, PIK3R6, PIK3R1, PIK3R2, MAP2K7, MAP2K1, MAP2K2, EPHB2, MAPK1, MAPK3, MAPK11, MAPK12, MAPK13, MAPK14, MAPK8, MAPK9, MAPK10, CRK, GRAP2, AHSA1, POLDIP2, AKT1, PTK2B, AKT2, AKT3

Caption: Adapted with permission from [].
Paper: Future of targeted agents in metastatic colorectal cancer. Mauricio Burotto, et al. Colorectal Cancer. 2012 Oct;1(5):10.2217/crc.12.52. PMC3834580, F1
Pathway figure: Future of targeted agents in metastatic colorectal cancer
